Reaction: Stearoyl-CoA + 1-Palmitoyl-2-lysophosphatidylinositol <-> Coenzyme A + 1-Palmitoyl-2-stearoyl phosphatidylinositol (SABIO-RK)

Homo sapiens: 1-acylglycerol-3-phosphate O-acyltransferase (EC 2.3.1.51), LCLAT1 (Q6UWP7). Source: The microsomal cardiolipin remodeling enzyme acyl-CoA lysocardiolipin acyltransferase is an acyltransferase of multiple anionic lysophospholipids (PMID 19075029).
  Stearoyl-CoA + 1-Palmitoyl-2-lysophosphatidylinositol => 1-Palmitoyl-2-stearoyl phosphatidylinositol + Coenzyme A; recombinant; pH 7.5, 22 °C; concentration(unknown compound) 0.05 mg/ml, Vmax 1.797e-05 mol s^-1 g^-1, Vmax/Km(Stearoyl-CoA) 0.5285 l g^-1 s^-1, Km(Stearoyl-CoA) 3.4e-05 M, concentration(1-Palmitoyl-2-lysophosphatidylinositol) 0.0002 M